MNXR205368: reaction in the MetaNetX namespace

Reaction: (13S)-hydroperoxy-(9Z,11E)-octadecadienoate + H(+) + NADPH = NADP(+) + (13S)-hydroxy-(9Z,11E)-octadecadienoate + H2O
Mass and charge balanced.
Compounds:
- (13S)-hydroperoxy-(9Z,11E)-octadecadienoate (MNXM1104179; chebi:57466), C18H31O4, charge -1, SMILES CCCCC[C@@H](/C=C/C=C\CCCCCCCC(=O)[O-])OO
- H(+) (MNXM1; mnx:PROTON), H, charge 1, SMILES [H+]
- NADPH (MNXM738702; chebi:57783), C21H26N7O17P3, charge -4, SMILES NC(=O)C1=CN([C@@H]2O[C@H](COP(=O)([O-])OP(=O)([O-])OC[C@H]3O[C@@H](N4C=NC5=C4N=CN=C5N)[C@H](OP(=O)([O-])[O-])[C@@H]3O)[C@@H](O)[C@H]2O)C=CC1
- NADP(+) (MNXM5; chebi:58349), C21H25N7O17P3, charge -3, SMILES NC(=O)C1=CC=C[N+]([C@@H]2O[C@H](COP(=O)([O-])OP(=O)([O-])OC[C@H]3O[C@@H](N4C=NC5=C4N=CN=C5N)[C@H](OP(=O)([O-])[O-])[C@@H]3O)[C@@H](O)[C@H]2O)=C1
- (13S)-hydroxy-(9Z,11E)-octadecadienoate (MNXM730620; chebi:90850), C18H31O3, charge -1, SMILES CCCCC[C@H](O)/C=C/C=C\CCCCCCCC(=O)[O-]
- H2O (WATER; mnx:WATER), H2O, charge 0, SMILES [H]O[H]

The same reaction in each source database:
- VMH HMR_2441: 2 h + Nicotinamide adenine dinucleotide phosphate - reduced + 13-L-Hydroperoxylinoleic acid => Water + Nicotinamide adenine dinucleotide phosphate + 13S-hydroxyoctadecadienoic acid
